A biochemical reaction

Equation
Protopanaxadiol + [Reduced NADPH---hemoprotein reductase] + Oxygen <=> Protopanaxatriol + [Oxidized NADPH---hemoprotein reductase] + H2O

Compounds
  H2O (C00001, H2O)
  Oxygen (C00007, O2)
  [Reduced NADPH---hemoprotein reductase] (C03024)
  [Oxidized NADPH---hemoprotein reductase] (C03161)
  Protopanaxadiol (C20715, C30H52O3)
  Protopanaxatriol (C20716, C30H52O4)

Substrate-product pairs
  Protopanaxadiol / Protopanaxatriol (RC00661)

Pathways
  Biosynthesis of various plant secondary metabolites (map00999)
  Biosynthesis of secondary metabolites (map01110)

This reaction is protopanaxadiol,[reduced NADPH---hemoprotein reductase]:oxygen oxidoreductase (6alpha-hydroxylating).
KEGG reaction R10591

Enzymes
  protopanaxadiol 6-hydroxylase (EC 1.14.14.121)
  Transferred to 1.14.14.121 (EC 1.14.13.184)

Orthologs
  protopanaxadiol 6-hydroxylase (CYP716A53, K20546)

Cross-references
  RHEA: 22275
